USP50 (Homo sapiens): relations recorded in Comparative Toxicogenomics Database
Pathway Commons computed the links between genes from records about chemicals. Many just mean that two genes share a chemical or a treatment in the cited papers.

USP50 is affected by CGP 52608 [PMID 28238834]; benzo[a]pyrene [PMID 27901495]; butanal [PMID 26079696]; cadmium atom [PMID 24376830]; leflunomide [PMID 28988120].
USP50 is in a complex with RORA.